3-acetyl T-2 (cpd32262) in ModelSEED biochemistry

formula C26H36O10, charge 0, mass 508.564; SMILES CC(=O)OC[C@]12C[C@H](OC(=O)CC(C)C)C(C)=C[C@H]1O[C@@H]1[C@H](OC(C)=O)[C@@H](OC(C)=O)[C@]2(C)C12CO2; InChIKey NOTOVTQRFFVBSB-ZYWOEDSGSA-N

Synonyms: 3-acetyl T-2 toxin; acetyl T-2

MetaCyc CPD-18415

Formed in:
- Isovaleryl-CoA + 3-acetylneosolaniol <=> CoA + 3-acetyl T-2 (rxn45337)
Consumed in:
- H2O + 3-acetyl T-2 <=> Acetate + H+ + 3'-hydroxy T-2 (rxn42489)